Complex: Cacna1d-Gabbr2 complex
Organism: Rattus norvegicus
Source: CORUM 5.0

Subunits:
- Cacna1d
- Gabbr2